D-Galactose (cpd26818) in ModelSEED biochemistry

formula C6H12O6, charge 0, mass 180.0; SMILES O=C[C@H](O)[C@@H](O)[C@@H](O)[C@H](O)CO; InChIKey GZCGUPFRVQAUEE-KCDKBNATSA-N

Synonyms: D-Gal

MetaCyc D-Galactose

Formed in:
- H2O + Neoagaro-oligosaccharides <=> 3,6-anhydro-alpha-L-galactopyranose + agarobiose + D-Galactose (rxn17938, EC 3.2.1.159)
- Phosphate + solabiose <=> Glucose-1-phosphate + D-Galactose (rxn57092)
- H2O [inside] + ATP [inside] + D-Galactose [outside] => ADP [inside] + Phosphate [inside] + H+ [inside] + D-Galactose [inside] (rxn58265)
- D-Galactose [outside] <=> D-Galactose [inside] (rxn58656)
Consumed in:
- ATP + D-Galactose <=> ADP + H+ + D-Hexose 6-phosphate (rxn38880, EC 2.7.1.1)
- H+ [inside] + D-Galactose [outside] + PTSH-PHOSPHORYLATED [inside] <=> 6-Phospho-D-galactose [inside] + Protein-Histidines [inside] (rxn47590)